Pathway figure: ROCK I and II (Rho-associated coiled-coil containing protein kinases) are key downstream effectors of the small GTPase RhoA and play a central role in regulating actin cytoskeleton dynamics and cellular contractility
Paper: Differential Sensitivity to MEK Inhibitors Highlights Distinct Entosis Mechanisms in BxPC3 and MCF7 Cells. Paweł Tyrna, et al. Cells. 2025 Oct;14(19). PMC12524069, F6
Text mining of the figure suggests these Homo sapiens genes: LIMK1, ACTA1, ACTA2, ACTB, ACTC1, ACTG1, ACTG2, MAP2K7, MAP2K1, MAP2K2, EPHB2, MAPK1, MAPK3, RHO, RHOD, RHOA, RHOB, RHOC, MTG1, ROCK1, ROCK2, MROCKI, MLC1, MYLK, MYLK2, MYLK3

Caption: ROCK I and II (Rho-associated coiled-coil containing protein kinases) are key downstream effectors of the small GTPase RhoA and play a central role in regulating actin cytoskeleton dynamics and cellular contractility. ROCK phosphorylates and activates LIM kinase (LIMK). Activated LIMK phosphorylates cofilin, an actin-depolymerizing factor. Phosphorylated cofilin becomes inactive, leading to stabilization of actin filaments and promotion of stress fiber formation. Regulation of Myosin Light Chain (MLC): ROCK directly phosphorylates MLC, enhancing actomyosin contractility. ROCK also inhibits myosin light chain phosphatase (MLCP), which normally dephosphorylates MLC. This dual action (activation of MLC and inhibition of MLCP) results in sustained phosphorylation of MLC, increasing cellular tension and promoting stress fiber assembly. ROCK-mediated phosphorylation of MLC is calcium-independent, providing an alternative pathway for MLC activation under different signaling conditions, in contrast to calcium/calmodulin-dependent signaling
